Organism: Methylorubrum extorquens (strain PA1) (Methylobacterium extorquens)

Member: Light-independent protochlorophyllide reductase iron-sulfur ATP-binding protein, gene bchL (Mext_4813), UniProt A9W9E2, EC 1.3.7.7
  chlorophyllide a + oxidized 2[4Fe-4S]-[ferredoxin] + 2 ADP + 2 phosphate = protochlorophyllide a + reduced 2[4Fe-4S]-[ferredoxin] + 2 ATP + 2 H2O [RHEA:28202]
  Cofactors: [4Fe-4S] cluster
  Evidence for the pathway: by sequence model

Pathway: bacteriochlorophyll biosynthesis (light-independent) (porphyrin-containing compound metabolism) in Methylorubrum extorquens (strain PA1) (Methylobacterium extorquens).
